MNXR192190: Trehalose-6-phosphate glycosidase

Reaction: beta-D-glucose 1-phosphate (MNXM1106066) + D-glucose 6-phosphate (MNXM1364111) = alpha,alpha-trehalose 6-phosphate (MNXM448) + phosphate (MNXM9)
Mass and charge balanced.
EC numbers: 2.4.1.216 (trehalose 6-phosphate phosphorylase)

The same reaction in each source database:
- BiGG T6PGD (Trehalose-6-phosphate glycosidase): D-Glucose 6-phosphate + Beta D Glucose 1 phosphate C6H11O9P = Phosphate + Alpha,alpha'-Trehalose 6-phosphate
- KEGG R05767 (trehalose 6-phosphate:phosphate b-D-glucosyltransferase): alpha,alpha'-Trehalose 6-phosphate + Orthophosphate <=> D-Glucose 6-phosphate + beta-D-Glucose 1-phosphate
- KEGG R06044 (trehalose 6-phosphate:phosphate beta-D-glucosyltransferase): Trehalose 6-phosphate + Orthophosphate <=> D-Glucose 6-phosphate + beta-D-Glucose 1-phosphate
- Rhea 20864: alpha,alpha-trehalose 6-phosphate + phosphate = beta-D-glucose 1-phosphate + D-glucose 6-phosphate
- SABIO-RK 8495: Phosphate + Trehalose 6-phosphate = Glucose 6-phosphate + beta-D-Glucose 1-phosphate
- ModelSEED rxn04020 (trehalose 6-phosphate:phosphate b-D-glucosyltransferase; R05767; trehalose 6-phosphate:phosphate beta-D-glucosyltransferase): Phosphate + Trehalose 6-phosphate = D-glucose-6-phosphate + beta-D-Glucose 1-phosphate
